Ortholog: protoporphyrin/coproporphyrin ferrochelatase
KEGG ortholog K01772
Symbol: hemH, FECH
EC: 4.98.1.1, 4.99.1.9

Reactions catalysed
Protoporphyrin + Fe2+ <=> Heme + 2 H+ (R00310)
Fe-coproporphyrin III + 2 H+ <=> Coproporphyrin III + Fe2+ (R11329)

Pathways
Porphyrin metabolism (map00860)
Metabolic pathways (map01100)
Biosynthesis of secondary metabolites (map01110)
Biosynthesis of cofactors (map01240)

Modules
Heme biosynthesis, plants and bacteria, glutamate => heme (M00121)
Heme biosynthesis, animals and fungi, glycine => heme (M00868)
Heme biosynthesis, bacteria, glutamyl-tRNA => coproporphyrin III => heme (M00926)

Diseases
Erythropoietic porphyria (H00201)
Porphyria (H01763)

Functional classification
Enzymes > 4. Lyases > 4.98  ATP-independent chelatases > 4.98.1  Forming coordination complexes > 4.98.1.1  protoporphyrin ferrochelatase
Enzymes > 4. Lyases > 4.99  Other lyases > 4.99.1  Sole sub-subclass for lyases that do not belong in the other subclasses > 4.99.1.9  coproporphyrin ferrochelatase

Genes in model organisms
Homo sapiens (human): FECH
Mus musculus (house mouse): Fech
Drosophila melanogaster (fruit fly): FeCH
Caenorhabditis elegans (nematode): fecl-1
Saccharomyces cerevisiae (budding yeast): HEM15
Arabidopsis thaliana (thale cress): FC2, FC1
Escherichia coli K-12 MG1655: hemH
Bacillus subtilis subsp. subtilis 168: hemH
Rattus norvegicus (rat): Fech
Danio rerio (zebrafish): fech
Schizosaccharomyces pombe (fission yeast): hem15
Oryza sativa japonica (Japanese rice): P0530H10.9, 4346651
Mycobacterium tuberculosis H37Rv: hemZ
Pseudomonas aeruginosa PAO1: hemH
Synechocystis sp. PCC 6803: hemH

Cross-references
COG: COG0276
GO: 0004325

References
Al-Karadaghi S et al. Crystal structure of ferrochelatase: the terminal enzyme in heme biosynthesis. Structure 5:1501-10 (1997) PMID:9384565
